# MDM2 (part 1 of 2)
Organism: Homo sapiens
Identifier: Q00987
Protein name: E3 ubiquitin-protein ligase Mdm2

Regulation collected from pathway and interaction resources:
1. TP53 (Cellular tumor antigen p53) activates MDM2 [BioGRID, Cui2007, DIP, HINT, HPRD, InnateDB, IntAct, KEGG, Lit-BM-17, REACH, SPIKE, Wang; PMID 10202144, 10347217, 10438849, 10488081, 10570149, 10640350, 10681559, 10889512, 10980696, 11094089, 11351297, 11431470, 11572869, 11597128, 11697899, 11709713, 11713288, 11744695, 12381304, 12552135, 12612087, 12944468, 14499615, 15058298, 15122315, 15313915, 15358376, 15550400, 15604276, 1614537, 16152627, 16159876, 16215989, 16414131, 16579792, 16595680, 16624812, 16857591, 16866370, 16964247, 17363365, 17369817, 18061646, 18234963, 18511169, 18981217, 19071110, 19081178, 19160491, 19188367, 19223463, 19536869, 19568783, 19705844, 19857530, 19941302, 20591651, 20657550, 20660730, 20662736, 21071676, 21465263, 21478269, 21584881, 21726810, 21750659, 21986495, 22262183, 22318540, 22487680, 22524527, 22588298, 22920093, 22991965, 23609977, 23802716, 24314634, 24621507, 24643130, 25277184, 25312347, 25739118, 25954860, 26475964, 27308622, 27543608, 27893708, 27905468, 28542145, 29487367, 29670376, 30005830, 30109812, 30464405, 30679555, 31177307, 31652301, 31968249, 32066565, 32427887, 32528731, 32894144, 33020477, 33061576, 33650658, 33765973, 34562520, 34992144, 35371302, 37454155, 7686617, 7689721, 8058315, 8875929, 888800001158, 9223638, 9824166, 10321734, 10608892, 11070080, 11223036, 11278372, 12529318, 16432196, 17080083, 17438265, 17470788, 18172499, 18316739, 19234109, 19255450, 20173098, 21857681, 24207125, 24667498, 7926727, 9529249, 10196247, 10435614, 10561590, 10562557, 10706102, 10722742, 10734067, 10766163, 10781812, 11046142, 11178989, 11284721, 11285227, 11486026, 11713287, 11925449, 12426395, 12690203, 12915590, 14517261, 14596917, 14671306, 14704432, 14741215, 15001357, 15013777, 15144954, 15154850, 15242646, 15247280, 15280377, 15469934, 15558054, 15577914, 15824742, 15848166, 15908921, 15933712, 15950904, 16173922, 16212962, 16338390, 16678796, 16751805, 16845383, 16870621, 17139261, 17159902, 17234751, 17268548, 17290220, 17301054, 17302414, 17310983, 17347673, 17525743, 17666403, 17848574, 17875722, 17989425, 18264029, 18309296, 18467333, 18485870, 18665269, 19042971, 19098711, 19166840, 19303885, 19305137, 19357310, 19411066, 19483087, 19597489, 19656744, 19805293, 19816404, 20124408, 20174603, 20235143, 20484049, 20588255, 20591429, 20639885, 20694676, 20705607, 20708156, 20837658, 20847049, 21060154, 21075307, 21084285, 21084564, 21088494, 21132010, 21170087, 21471462, 21572037, 21887275, 21965653, 22032989, 22085928, 22103682, 22124327, 22157679, 22301280, 22331460, 22444248, 22474335, 22510990, 22575647, 22653443, 22659184, 22745160, 22807444, 22819825, 22916255, 22975381, 23134341, 23150668, 23252402, 23370271, 23572512, 23671280, 23776060, 23826318, 23897459, 24127580, 24240685, 24413661, 24488098, 24567357, 24659749, 24842904, 24980433, 25103245, 25313037, 25362358, 25384516, 25464845, 25543083, 25624478, 25637791, 26001071, 26238070, 26578655, 26720344, 26883110, 27106262, 27215386, 27249653, 27811966, 27856536, 28082682, 28362432, 28394340, 28553961, 28605833, 29121928, 29269425, 29524278, 29549180, 29997244, 30097011, 30244831, 30832340, 30879903, 31066983, 31092600, 31796886, 31903119, 32807901, 32904724, 33503543, 33579943, 33961781, 34408321, 34591612, 34591642, 34650049, 35025136, 35044719, 35165289, 35674210, 35992795, 36865087, 9131587, 9271120, 9363941, 9450543, 12842086, 12867035, 17879958, 17936559, 18451149, 18815136, 9278461, 19901969, 21988832, 25241761, 35512704, 10827196, 11384992, 11562347, 11714701, 11839577, 12167711, 12208736, 12620407, 12897156, 14559824, 14612427, 14702041, 15053879, 15064742, 15094782, 15210108, 15295102, 15308643, 15542844, 16023600, 16055726, 16107876, 16861890, 16905769, 17056014, 17098746, 17116689, 17297477, 17318220, 17380154, 17426254, 17591690, 17616658, 17908790, 18223694, 18332869, 18541670, 18566590, 18604177, 18813780, 19033382, 19106616, 19332559, 19411846, 19590512, 19837670, 20080206, 20234175, 20395212, 20542919, 20570896, 20659896, 20959462, 21098709, 21149449, 21261729, 21268072, 21316347, 21317885, 21454483, 21561866, 21925390, 22083959, 22084066, 22227409, 22266850, 22266868, 22374672, 22389628, 22391559, 22411991, 22525275, 22737255, 22912717, 22914926, 22948151, 23169665, 23201157, 23246961, 23261415, 23318437, 23402884, 23443559, 23483203, 23728348, 23776465, 23880345, 23946421, 24200963, 24361594, 24462112, 24926618, 24998844, 25156994, 25168242, 25283148, 25417702, 25512388, 25609649, 26186194, 26203195, 26350565, 26540344, 26556313, 26673821, 26876197, 26882543, 26908445, 27031960, 27129163, 27282385, 27336364, 27462439, 27807478, 28223335, 9582019, 9724739, 22975685, 11328884, 15838523, 20624280, 9260156, 16713569]
2. ATM (Serine-protein kinase ATM) inhibits (majority of sources) or activates MDM2 [ACSN, BEL-Large-Corpus, HINT, HPRD, HPRD-phos, NCI-PID, NetworKIN, PhosphoPoint, PhosphoSite, REACH, RLIMS-P, Reactome, SIGNOR, SPIKE, Sparser, Wang, iPTMnet, phosphoELM; PMID 11331603, 11877377, 12607003, 15140942, 15459660, 15964794, 16163361, 17303408, 19788416, 23847781, 22976441, 27462439, 17570479, 14654783, 32350255, 10611322, 11677656, 11927276, 12383858, 15865937, 17936559, 18265945, 19816404, 19929178, 20514355, 20651945, 21556066, 21859827, 22264782, 22264786, 22624716, 22649771, 23002429, 23150762, 23277204, 23386996, 23405218, 23708100, 24534650, 25201202, 25247188, 25982797, 26416444, 26525204, 27177180, 27258263, 27568562, 27956626, 28050229, 28690977, 29290977, 30828720, 31519161, 31921839, 32453417, 32477121, 32947864, 33396576, 33664771, 33924934]
3. MDM4 (Protein Mdm4) activates or inhibits MDM2 [BioGRID, HINT, HPRD, IntAct, KEGG, Lit-BM-17, REACH, SIGNOR, SPIKE, Wang; PMID 11606419, 12483531, 12860999, 18219319, 24813712, 27621617, 32300648, 34551723, 10218570, 10608892, 12393902, 15604276, 17159902, 17301054, 17616658, 18566590, 19619542, 19683495, 19838211, 20473904, 20705607, 22266850, 22902369, 24755078, 25384516, 25659040, 26720344, 27215386, 27617579, 27777309, 28553961, 29262653, 29524278, 33961781, 35150860, 35992795, 21988832, 22493164, 10827196, 12370303, 12874296, 16055726, 16227609, 20484049, 20724842, 21925390, 22120712, 23028042, 23671280, 23946421, 25105592, 25512388, 25703327, 25809483, 25825738, 26001071, 26359458, 26993775, 17145710]
4. UBE2D2 (Ubiquitin-conjugating enzyme E2 D2) acts on MDM2 [ACSN, HINT; PMID 10721693, 10722742, 12820959, 15147722, 15169778, 15340381, 18006823, 19440234, 19459846, 10562557, 11713287, 11724934, 14517261, 14769800, 15280377, 15950904, 16338390, 17159902, 17349959, 18451149, 18632619, 18665269, 19219073, 19372219, 19619542, 19816404, 20705607, 20874444, 21084285, 21965653, 22157679, 22301280, 22902369, 22989009, 23652204, 23695783, 23871895, 24127580, 24567357, 24980433, 26025930, 27249653, 28553961, 29057323, 29269425, 30017913, 32350255, 33450248, 34408321, 35025136, 35944929, 36114200, 36865087]
5. UBE2D1 (Ubiquitin-conjugating enzyme E2 D1) acts on MDM2 [ACSN, HINT, Lit-BM-17, Wang; PMID 10721693, 10722742, 12820959, 15147722, 15169778, 15340381, 18006823, 19440234, 19459846, 12646252, 12690203, 14671306, 15001357, 15013777, 15242646, 15280377, 17170710, 17301054, 17848574, 18632619, 19032150, 19240029, 19247369, 19597489, 19805293, 19965871, 20124408, 20173098, 20694676, 21157430, 21887275, 22124327, 22331460, 22916255, 23150668, 23671280, 24980433, 25543083, 25624478, 25888903, 27106262, 27903893, 28362432, 30017913, 30244831, 31337857, 31796886, 34634443, 9450543]
6. CDKN2A (Tumor suppressor ARF) inhibits MDM2 [ACSN, BioGRID, Cui2007, HINT, HPRD, IntAct, KEGG, KEGG-MEDICUS, Lit-BM-17, SIGNOR, SPIKE, Wang; PMID 15856024, 17158541, 10801444, 10822382, 10871849, 12630860, 18418067, 21133853, 9529248, 11223036, 12085228, 12582152, 15355988, 16173922, 17909018, 18583933, 19049976, 19166854, 20713054, 9529249, 9724636, 12740913, 12167711, 14612427, 16107876, 17116689, 17426254, 18467333, 18541670, 18813780, 20395212, 22120712, 24769896, 25809483, 9653180, 23416275, 12209154, 16915296]
7. CDKN2A (Cyclin-dependent kinase inhibitor 2A) inhibits MDM2 [ACSN, BioGRID, Cui2007, HINT, HPRD, IntAct, KEGG, KEGG-MEDICUS, Lit-BM-17, SIGNOR, SPIKE, Wang; PMID 15856024, 17158541, 10801444, 10822382, 10871849, 12630860, 18418067, 21133853, 9529248, 11223036, 12085228, 12582152, 15355988, 16173922, 17909018, 18583933, 19049976, 19166854, 20713054, 9529249, 9724636, 12740913, 12167711, 14612427, 16107876, 17116689, 17426254, 18467333, 18541670, 18813780, 20395212, 22120712, 24769896, 25809483, 9653180, 23416275, 12209154, 16915296]
8. RPL11 (Large ribosomal subunit protein uL5) inhibits MDM2 [BioGRID, HINT, HPRD, IntAct, Lit-BM-17, SPIKE, Wang; PMID 19713960, 21804542, 23507139, 30862720, 35205710, 36525936, 12842086, 14612427, 15308643, 17110929, 17310983, 17373842, 21399665, 21903592, 26220995, 33961781, 37291423, 21988832, 15314173, 15314174, 16803902, 17116689, 17242401, 18426907, 18560357, 20547751, 20554519, 21097889, 23169665, 23728348, 23776465, 26908445, 27856536, 19796927]
9. UBE2D3 (Ubiquitin-conjugating enzyme E2 D3) acts on MDM2 [ACSN, HINT; PMID 10721693, 10722742, 12820959, 15147722, 15169778, 15340381, 18006823, 19440234, 19459846, 11486026, 15280377, 15546622, 19656744, 19683495, 20453884, 20484049, 21060154, 21572037, 21965653, 22032989, 23695783, 24167073, 24842904, 24980433, 28605833, 30017913, 30097011, 30244831, 31092600, 32904724, 34272277, 35992795]
10. AKT1 (RAC-alpha serine/threonine-protein kinase) activates MDM2 [ACSN, BioGRID, Cui2007, ELM, HINT, HPRD, HPRD-phos, InnateDB, IntAct, Lit-BM-17, NCI-PID, NetworKIN, PhosphoPoint, PhosphoSite, REACH, Reactome, SIGNOR, SPIKE, Sparser, Wang, iPTMnet, phosphoELM; PMID 10217147, 11154281, 11463845, 11715018, 11756412, 11923280, 15140942, 15169778, 15574337, 16680151, 17646672, 17680028, 19216069, 20214616, 20398329, 20452955, 9829964, 15527798, 11504915, 12145204, 19166854, 20856200, 19664995, 23397142, 25241761, 17570479, 18332867, 21930127, 25209720, 29311840]
11. ABL1 (Tyrosine-protein kinase ABL1) inhibits (majority of sources) or activates MDM2 [BEL-Large-Corpus, HINT, HPRD, HPRD-phos, NCI-PID, PhosphoPoint, PhosphoSite, REACH, RLIMS-P, SIGNOR, SPIKE, SignaLink3, Sparser, Wang, iPTMnet, phosphoELM; PMID 12110584, 16702947, 25624478, 14757045, 15212693, 15865930, 15865937, 19738896, 19929178, 20651945, 21081495, 22352870, 25973395, 27626309, 27956626, 28690977, 29065514, 32350255, 32477121, 20841568, 23331499]
12. USP7 (Ubiquitin C-terminal hydrolase 7) activates MDM2 [BioGRID, DIP, ELM, HINT, HPRD, IntAct, LMPID, Lit-BM-17, SIGNOR, SPIKE, Wang; PMID 28406480, 29236775, 16402859, 16474402, 22056774, 20713061, 20816748, 15916963, 16845383, 17936559, 18566590, 27452404, 28196907, 34799561, 16943424, 17380154, 24462112, 26238070, 26460617, 16082221, 17145710]
13. ATR (Serine/threonine-protein kinase ATR) inhibits MDM2 [ACSN, NCI-PID, PhosphoPoint, PhosphoSite, REACH, RLIMS-P, SIGNOR, Sparser, Wang, iPTMnet, phosphoELM; PMID 11877377, 15459660, 15798197, 17102137, 17116885, 17296725, 17384638, 17582221, 18677104, 19282663, 19622404, 19788416, 19793801, 14654783, 20651945, 28126523]
14. CSNK1D (Casein kinase I isoform delta) inhibits MDM2 [ELM, HINT, HPRD, IntAct, PhosphoNetworks, PhosphoSite, SIGNOR, iPTMnet, phosphoELM; PMID 20708156, 16870621, 15610030, 16055726, 11850850, 15024078, 15688025, 15703839, 19008219, 19630168, 26294215, 27617579, 28049764, 33618712, 12167711]
15. TP73 (Tumor protein p73) activates MDM2 [BioGRID, DIP, HINT, HPRD, Lit-BM-17, Wang; PMID 10321734, 19218448, 10207051, 10435614, 10469568, 21088494, 25301064, 25591003, 26025930, 11223036, 18499675, 20588255, 21261729, 25417702]
16. UBE2K (Ubiquitin-conjugating enzyme E2 K) acts on MDM2 [ACSN, HINT, Lit-BM-17; PMID 10721693, 10722742, 12820959, 15147722, 15169778, 15340381, 18006823, 19440234, 19459846, 15280377, 21965653, 23933584, 30017913]
17. AKT2 (RAC-beta serine/threonine-protein kinase) activates MDM2 [ACSN, Reactome, SIGNOR, Wang, iPTMnet; PMID 10217147, 11463845, 11756412, 16680151, 17646672, 17680028, 19216069, 20214616, 20398329, 20452955, 9829964, 11504915]
18. UBE2E2 (Ubiquitin-conjugating enzyme E2 E2) acts on MDM2 [ACSN, HINT; PMID 10721693, 10722742, 12820959, 15147722, 15169778, 15340381, 18006823, 19440234, 19459846, 21965653, 24980433, 30017913]
19. UBE2L3 (Ubiquitin-conjugating enzyme E2 L3) acts on MDM2 [ACSN, HINT; PMID 10721693, 10722742, 12820959, 15147722, 15169778, 15340381, 18006823, 19440234, 19459846, 16714300, 24980433, 30017913]
20. AKT3 (RAC-gamma serine/threonine-protein kinase) activates MDM2 [ACSN, KEGG, Reactome, Wang; PMID 10217147, 11463845, 11756412, 16680151, 17646672, 17680028, 19216069, 20214616, 20398329, 20452955, 9829964]
21. ARRB2 (Beta-arrestin-2) activates MDM2 [HINT, HPRD, IntAct, Lit-BM-17, SIGNOR, SPIKE; PMID 11588219, 17984062, 12488444, 12538596, 21988832, 15878855, 18544533, 21081496, 21389118, 21466165, 26545496]
22. NUMB (Protein numb homolog) inhibits MDM2 [BioGRID, DIP, HINT, HPRD, IntAct, Lit-BM-17, SIGNOR; PMID 22337874, 31451549, 18172499, 12646252, 16678796, 29269425, 9632782, 23252402, 27106262, 28223335, 20940030]
23. UBE2M (NEDD8-conjugating enzyme Ubc12) acts on MDM2 [ACSN, HINT; PMID 10721693, 10722742, 12820959, 15147722, 15169778, 15340381, 18006823, 19440234, 19459846, 15242646, 25624478]
24. ARRB1 (Beta-arrestin-1) activates (majority of sources) or inhibits MDM2 [HINT, IntAct, Lit-BM-17, SignaLink3; PMID 11588219, 19879840, 21857681, 12538596, 15878855, 18544533, 21081496, 21466165, 17303558, 23331499]
25. RB1 (Retinoblastoma-associated protein) inhibits MDM2 [BioGRID, HINT, HPRD, IntAct, SPIKE, Wang; PMID 10078201, 21990374, 33185004, 11433299, 15577944, 16374512, 20871633, 25703327, 7791904, 9003773]
26. UBE2A (Ubiquitin-conjugating enzyme E2 A) acts on MDM2 [ACSN, HPRD; PMID 10721693, 10722742, 12820959, 15147722, 15169778, 15340381, 18006823, 19440234, 19459846, 12640129]
27. UBE2H (Ubiquitin-conjugating enzyme E2 H) acts on MDM2 [ACSN, BioGRID; PMID 10721693, 10722742, 12820959, 15147722, 15169778, 15340381, 18006823, 19440234, 19459846, 35524581]
28. DAXX (Death domain-associated protein 6) activates MDM2 [DIP, HINT, HPRD, IntAct, Lit-BM-17, SIGNOR, SPIKE, Wang; PMID 21134643, 15364927, 16845383, 18566590, 18583933, 20195357, 23038753, 23405218, 17145710]
29. PAK6 (Serine/threonine-protein kinase PAK 6) activates MDM2 [PhosphoNetworks, PhosphoSite, REACH, SIGNOR, Sparser, Wang, iPTMnet; PMID 11504915, 11715018, 11923280, 11960368, 18467333, 22349818, 23132866, 28196907, 28007610]
30. UBE2I (SUMO-conjugating enzyme UBC9) activates MDM2 [ACSN, Wang; PMID 10721693, 10722742, 12820959, 15147722, 15169778, 15340381, 18006823, 19440234, 19459846]
31. RPS27A (Ubiquitin-ribosomal protein eS31 fusion protein) acts on MDM2 [BioGRID, DIP, DOMINO, HINT, Lit-BM-17, REACH; PMID 34166715, 19805293, 22056774, 17290220, 21561866, 32350255, 21988832, 28928040]
32. CSNK2A1 (Casein kinase II subunit alpha) acts on MDM2 [BioGRID, HINT, PhosphoSite, iPTMnet, phosphoELM; PMID 16335531, 10561590, 11284721, 12167711, 12383858, 19833129, 21990374]
33. IGF1R (Insulin-like growth factor 1 receptor) acts on MDM2 [BioGRID, HINT, HPRD, Lit-BM-17, PhosphoPoint; PMID 28092675, 36042202, 18632619, 20195357, 12821780, 19165858, 25241761]
34. PLK1 (Serine/threonine-protein kinase PLK1) activates MDM2 [IntAct, PhosphoSite, REACH, RLIMS-P, SIGNOR, SPIKE, Sparser, Wang, iPTMnet, phosphoELM; PMID 19833129, 12383858, 23948487, 24265276, 26754547, 26900800, 30862113]
35. KAT2B (Histone acetyltransferase KAT2B) activates MDM2 [HINT, HPRD, Wang; PMID 12068014, 14769800, 21060154, 21209460, 28286521, 32404984]
36. CASP3 (Caspase-3) activates MDM2 [BioGRID, HINT, HPRD, Lit-BM-17, Wang; PMID 9840926, 21726810, 24842904, 9278461, 25241761]
37. PRKDC (DNA-dependent protein kinase catalytic subunit) activates MDM2 [NetworKIN, Sparser, Wang; PMID 17570479, 10721693, 22444248, 32477121, 33924934]
38. SRC (Proto-oncogene tyrosine-protein kinase Src) acts on MDM2 [PhosphoSite, REACH, Sparser, iPTMnet; PMID 25624478, 29262653, 29331584, 33557090, 33670160]
39. TWIST1 (Twist-related protein 1) activates MDM2 [ACSN, SPIKE; PMID 15140942, 15574337, 15640618, 19336515, 15545268]
40. NCL (Nucleolin) inhibits MDM2 [HINT, IntAct, Lit-BM-17, Wang; PMID 16751805, 20195357, 22103682, 24147044]
41. SGK1 (Serine/threonine-protein kinase Sgk1) acts on MDM2 [PhosphoSite, REACH, Reactome, Sparser, dbPTM, iPTMnet; PMID 23317821, 32728395, 19690332, 19756449]
42. SUMO1 (Small ubiquitin-related modifier 1) activates MDM2 [HINT, HPRD, Wang; PMID 12297306, 20972456, 11384992, 12393906]
43. CHEK2 (Serine/threonine-protein kinase Chk2) inhibits (majority of sources) or activates MDM2 [HINT, HPRD, IntAct, PhosphoNetworks, PhosphoPoint, SPIKE, Wang; PMID 15862297, 16943424, 10710310]
44. CSK (Tyrosine-protein kinase CSK) activates MDM2 [REACH, SIGNOR, Sparser; PMID 25624478, 33557090, 33670160]
45. HNRNPK (Heterogeneous nuclear ribonucleoprotein K) activates MDM2 [BioGRID, HINT, InnateDB, SPIKE; PMID 19249676, 23092970, 16360036]
46. MAPKAPK2 (MAP kinase-activated protein kinase 2) activates MDM2 [BioGRID, HINT, HPRD, PhosphoPoint, PhosphoSite, REACH, SIGNOR, Sparser, Wang, iPTMnet, phosphoELM; PMID 15688025, 34272277, 19738896]
47. PPM1D (Protein phosphatase 1D) activates (majority of sources) or inhibits MDM2 [DEPOD, HPRD, NCI-PID, REACH, SIGNOR, SPIKE, Wang; PMID 17936559, 18265945, 17939684]
48. PSMD10 (26S proteasome non-ATPase regulatory subunit 10) inhibits MDM2 [HINT, HPRD, Wang; PMID 16023600, 17904523, 18332869]
49. TAF1 (Transcription initiation factor TFIID subunit 1) activates MDM2 [BioGRID, HPRD, PhosphoPoint, SPIKE, Wang; PMID 17237821, 9388200, 16713569]
50. COPS5 (COP9 signalosome complex subunit 5) activates MDM2 [HPRD, SPIKE; PMID 17879958, 18926707]
51. DAPK3 (Death-associated protein kinase 3) activates MDM2 [HPRD, PhosphoPoint, PhosphoSite, RLIMS-P, SIGNOR, iPTMnet, phosphoELM; PMID 11504915, 15001356]
52. GSK3B (Glycogen synthase kinase-3 beta) activates MDM2 [SPIKE, phosphoELM; PMID 16055726, 18505846]
53. HIPK2 (Homeodomain-interacting protein kinase 2) inhibits (majority of sources) or activates MDM2 [HINT, HPRD, IntAct, PhosphoPoint, SIGNOR, SPIKE, Wang; PMID 16212962, 17349959]
54. MTBP (Mdm2-binding protein) activates MDM2 [BioGRID, HPRD, Lit-BM-17, Wang; PMID 15632057, 10906133]
55. PIM1 (Serine/threonine-protein kinase pim-1) activates MDM2 [HINT, HPRD, PhosphoSite, SIGNOR, SPIKE, iPTMnet, phosphoELM; PMID 18467333, 19166854]
56. PKM (Pyruvate kinase PKM) acts on MDM2 [HINT, Lit-BM-17, PhosphoSite; PMID 20195357, 27264869]
57. RPS6KB1 (Ribosomal protein S6 kinase beta-1) inhibits (majority of sources) or activates MDM2 [PhosphoNetworks, REACH, SPIKE, Wang; PMID 32843616, 20657550]
58. TSG101 (Tumor susceptibility gene 101 protein) inhibits MDM2 [BioGRID, HPRD, Wang; PMID 11172000, 17060450]
59. ALK (ALK tyrosine kinase receptor) acts on MDM2 [PhosphoPoint, SPIKE; PMID 17145710]
60. BIRC6+RPS27A complex activates MDM2 [SIGNOR; PMID 34199813]
61. BIRC6+UBA52 complex activates MDM2 [SIGNOR; PMID 34199813]
62. BIRC6+UBB complex activates MDM2 [SIGNOR; PMID 34199813]
63. BIRC6+UBC complex activates MDM2 [SIGNOR; PMID 34199813]
64. BTK (Tyrosine-protein kinase BTK) inhibits (majority of sources) or activates MDM2 [SIGNOR, Wang; PMID 29290977]
65. CCNG1 (Cyclin-G1) activates MDM2 [HPRD, Wang; PMID 12556559]
66. CDK2 (Cyclin-dependent kinase 2) inhibits MDM2 [KEGG, Wang, phosphoELM; PMID 11359766]
67. CHKA (Choline kinase alpha) inhibits MDM2 [SIGNOR; PMID 20708156]
68. CSNK1A1 (Casein kinase I isoform alpha) activates MDM2 [PhosphoNetworks, SPIKE, Wang; PMID 19759023]
69. CUL1+RBX1+SKP1 complex inhibits MDM2 [SIGNOR; PMID 31138683]
70. DDX17 (Probable ATP-dependent RNA helicase DDX17) activates MDM2 [SPIKE; PMID 17226766]
71. DNAJB1 (DnaJ homolog subfamily B member 1) inhibits MDM2 [Cui2007, Lit-BM-17, Wang; PMID 24361594]
72. ELAVL1 (ELAV-like protein 1) activates MDM2 [SPIKE; PMID 19884656]
73. ERBB4 (Receptor tyrosine-protein kinase erbB-4) inhibits (majority of sources) or activates MDM2 [NCI-PID, SPIKE, Wang; PMID 15985438]
74. FBXO22 (F-box only protein 22) inhibits MDM2 [SIGNOR; PMID 31138683]
75. FBXO31 (F-box only protein 31) inhibits MDM2 [SIGNOR; PMID 29343641]
76. G3BP2 (Ras GTPase-activating protein-binding protein 2) inhibits MDM2 [SIGNOR; PMID 17297477]
77. NAT10 (RNA cytidine acetyltransferase) inhibits MDM2 [SIGNOR; PMID 26882543]
78. NEDD4 (E3 ubiquitin-protein ligase NEDD4) activates MDM2 [SIGNOR; PMID 25088038]
79. NUP214 (Nuclear pore complex protein Nup214) activates MDM2 [Sparser, Wang; PMID 24240108]
80. PDXP (Chronophin) inhibits MDM2 [SIGNOR; PMID 33414453]
81. PIAS1 (E3 SUMO-protein ligase PIAS1) activates MDM2 [HPRD, Wang; PMID 12393906]
82. PIM2 (Serine/threonine-protein kinase pim-2) acts on MDM2 [SPIKE, iPTMnet; PMID 19166854]
83. PPP1CA (Serine/threonine-protein phosphatase PP1-alpha catalytic subunit) activates MDM2 [SIGNOR; PMID 23277204]
84. PPP1CB (Serine/threonine-protein phosphatase PP1-beta catalytic subunit) activates MDM2 [SIGNOR; PMID 23277204]
85. PPP1CC (Serine/threonine-protein phosphatase PP1-gamma catalytic subunit) activates MDM2 [SIGNOR; PMID 23277204]
86. PPP2CA (Serine/threonine-protein phosphatase 2A catalytic subunit alpha isoform) activates MDM2 [DEPOD, SIGNOR, Wang; PMID 11983168]
87. PPP2CB (Serine/threonine-protein phosphatase 2A catalytic subunit beta isoform) activates MDM2 [DEPOD, SIGNOR; PMID 11983168]
88. PYHIN1 (Pyrin and HIN domain-containing protein 1) inhibits MDM2 [SIGNOR; PMID 16479015]
89. RANBP2 (E3 SUMO-protein ligase RanBP2) activates MDM2 [HPRD, Wang; PMID 12393906]
90. RASSF1 (Ras association domain-containing protein 1) inhibits MDM2 [HPRD, SPIKE, Wang; PMID 18566590]
91. RFWD3 (E3 ubiquitin-protein ligase RFWD3) activates MDM2 [DIP, SIGNOR; PMID 20173098]
92. RPS27A+UBE2A complex activates MDM2 [SIGNOR; PMID 34199813]
93. RPS27A+UBE2B complex activates MDM2 [SIGNOR; PMID 34199813]
94. RPS27A+UBE2C complex activates MDM2 [SIGNOR; PMID 34199813]
95. RPS27A+UBE2D1 complex activates MDM2 [SIGNOR; PMID 34199813]
96. RPS27A+UBE2D2 complex activates MDM2 [SIGNOR; PMID 34199813]
97. RPS27A+UBE2D3 complex activates MDM2 [SIGNOR; PMID 34199813]
98. RPS27A+UBE2D4 complex activates MDM2 [SIGNOR; PMID 34199813]
99. RPS27A+UBE2E1 complex activates MDM2 [SIGNOR; PMID 34199813]
100. RPS27A+UBE2E2 complex activates MDM2 [SIGNOR; PMID 34199813]
101. RPS27A+UBE2E3 complex activates MDM2 [SIGNOR; PMID 34199813]
102. RPS27A+UBE2G1 complex activates MDM2 [SIGNOR; PMID 34199813]
103. RPS27A+UBE2G2 complex activates MDM2 [SIGNOR; PMID 34199813]
104. RPS27A+UBE2H complex activates MDM2 [SIGNOR; PMID 34199813]
105. RPS27A+UBE2I complex activates MDM2 [SIGNOR; PMID 34199813]
106. RPS27A+UBE2J1 complex activates MDM2 [SIGNOR; PMID 34199813]
107. RPS27A+UBE2J2 complex activates MDM2 [SIGNOR; PMID 34199813]
108. RPS27A+UBE2K complex activates MDM2 [SIGNOR; PMID 34199813]
109. RPS27A+UBE2L3 complex activates MDM2 [SIGNOR; PMID 34199813]
110. RPS27A+UBE2L5 complex activates MDM2 [SIGNOR; PMID 34199813]
111. RPS27A+UBE2L6 complex activates MDM2 [SIGNOR; PMID 34199813]
112. RPS27A+UBE2M complex activates MDM2 [SIGNOR; PMID 34199813]
113. RPS27A+UBE2N complex activates MDM2 [SIGNOR; PMID 34199813]
114. RPS27A+UBE2NL complex activates MDM2 [SIGNOR; PMID 34199813]
115. RPS27A+UBE2Q1 complex activates MDM2 [SIGNOR; PMID 34199813]
116. RPS27A+UBE2Q2 complex activates MDM2 [SIGNOR; PMID 34199813]
117. RPS27A+UBE2R2 complex activates MDM2 [SIGNOR; PMID 34199813]
118. RPS27A+UBE2S complex activates MDM2 [SIGNOR; PMID 34199813]
119. RPS27A+UBE2T complex activates MDM2 [SIGNOR; PMID 34199813]
120. RPS27A+UBE2U complex activates MDM2 [SIGNOR; PMID 34199813]
121. RPS27A+UBE2V1 complex activates MDM2 [SIGNOR; PMID 34199813]
122. RPS27A+UBE2V2 complex activates MDM2 [SIGNOR; PMID 34199813]
123. RPS27A+UBE2W complex activates MDM2 [SIGNOR; PMID 34199813]
124. RPS27A+UBE2Z complex activates MDM2 [SIGNOR; PMID 34199813]
125. RPS6KA2 (Ribosomal protein S6 kinase alpha-2) inhibits (majority of sources) or activates MDM2 [PhosphoNetworks, SPIKE, Wang; PMID 16621805]
126. S100A4 (Protein S100-A4) inhibits MDM2 [IntAct, KEGG, Lit-BM-17; PMID 20591429]
127. TP63 (Tumor protein 63) activates MDM2 [BioGRID, SPIKE, Wang; PMID 20571051]
128. TRIM13 (E3 ubiquitin-protein ligase TRIM13) inhibits MDM2 [SIGNOR; PMID 21333377]
129. TRIM28 (Transcription intermediary factor 1-beta) activates MDM2 [SIGNOR, SPIKE, Wang; PMID 16107876]
130. TTK (Dual specificity protein kinase TTK) activates MDM2 [RLIMS-P, SIGNOR; PMID 26531827]
131. UBA52+UBE2A complex activates MDM2 [SIGNOR; PMID 34199813]
132. UBA52+UBE2B complex activates MDM2 [SIGNOR; PMID 34199813]
133. UBA52+UBE2C complex activates MDM2 [SIGNOR; PMID 34199813]
134. UBA52+UBE2D1 complex activates MDM2 [SIGNOR; PMID 34199813]
135. UBA52+UBE2D2 complex activates MDM2 [SIGNOR; PMID 34199813]
136. UBA52+UBE2D3 complex activates MDM2 [SIGNOR; PMID 34199813]
137. UBA52+UBE2D4 complex activates MDM2 [SIGNOR; PMID 34199813]
138. UBA52+UBE2E1 complex activates MDM2 [SIGNOR; PMID 34199813]
139. UBA52+UBE2E2 complex activates MDM2 [SIGNOR; PMID 34199813]
140. UBA52+UBE2E3 complex activates MDM2 [SIGNOR; PMID 34199813]
141. UBA52+UBE2G1 complex activates MDM2 [SIGNOR; PMID 34199813]
142. UBA52+UBE2G2 complex activates MDM2 [SIGNOR; PMID 34199813]
143. UBA52+UBE2H complex activates MDM2 [SIGNOR; PMID 34199813]
144. UBA52+UBE2I complex activates MDM2 [SIGNOR; PMID 34199813]
145. UBA52+UBE2J1 complex activates MDM2 [SIGNOR; PMID 34199813]
146. UBA52+UBE2J2 complex activates MDM2 [SIGNOR; PMID 34199813]
147. UBA52+UBE2K complex activates MDM2 [SIGNOR; PMID 34199813]
148. UBA52+UBE2L3 complex activates MDM2 [SIGNOR; PMID 34199813]
149. UBA52+UBE2L5 complex activates MDM2 [SIGNOR; PMID 34199813]
150. UBA52+UBE2L6 complex activates MDM2 [SIGNOR; PMID 34199813]
151. UBA52+UBE2M complex activates MDM2 [SIGNOR; PMID 34199813]
152. UBA52+UBE2N complex activates MDM2 [SIGNOR; PMID 34199813]
153. UBA52+UBE2NL complex activates MDM2 [SIGNOR; PMID 34199813]
154. UBA52+UBE2Q1 complex activates MDM2 [SIGNOR; PMID 34199813]
155. UBA52+UBE2Q2 complex activates MDM2 [SIGNOR; PMID 34199813]
156. UBA52+UBE2R2 complex activates MDM2 [SIGNOR; PMID 34199813]
157. UBA52+UBE2S complex activates MDM2 [SIGNOR; PMID 34199813]
158. UBA52+UBE2T complex activates MDM2 [SIGNOR; PMID 34199813]
159. UBA52+UBE2U complex activates MDM2 [SIGNOR; PMID 34199813]

Intercellular roles and location: intracellular, receptor
SIGNOR pathways: Acute Myeloid Leukemia; Cell cycle: G1/S phase transition; Cell cycle: G2/M phase transition; LIF in PDAC; Luminal Breast Cancer; Malignant Melanoma; Pancreatic ductal adenocarcinoma (PDA); Prostate Cancer
NetPath pathways: Androgen receptor (AR); Follicle-stimulating hormone (FSH); Notch
SignaLink pathways: Receptor tyrosine kinase